Equation: L-histidine = trans-urocanate + NH4(+)
Left side:
- L-histidine [L-histidine zwitterion]: CHEBI:57595; formula C6H9N3O2, charge 0; SMILES [NH3+][C@@H](Cc1c[nH]cn1)C(=O)[O-]
Right side:
- trans-urocanate: CHEBI:17771; formula C6H5N2O2, charge -1; SMILES O=C([O-])/C=C/c1c[nH]cn1
- NH4(+) [ammonium]: CHEBI:28938; formula H4N, charge 1; SMILES [NH4+]
Reaction SMILES (left to right): [NH3+][C@@H](CC1=CNC=N1)C(=O)[O-]>>O=C([O-])/C=C/C1=CNC=N1.[H][N+]([H])([H])[H]
Status: approved, chemically balanced.

Enzymes curated in Swiss-Prot (201 proteins, 199 organisms):
- Mus musculus (Mouse): Hal (P35492; experimental; PMID:8486363)
- Pseudomonas putida (Arthrobacter siderocapsulatus): hutH (P21310; experimental; PMID:10220322, PMID:7947813, PMID:8024588, PMID:8204579, PMID:8239649, PMID:8251759)
- Rattus norvegicus (Rat): Hal (P21213; experimental; PMID:7961661, PMID:8486363)
- Acidiphilium cryptum (strain JF-5): hutH (A5FZB9; by sequence model)
- Agrobacterium fabrum (strain C58 / ATCC 33970) (Agrobacterium tumefaciens (strain C58)): hutH (Q8U8Z7; by sequence model)
- Aliivibrio fischeri (strain ATCC 700601 / ES114) (Vibrio fischeri): hutH (Q5E0C6; by sequence model)
- Aliivibrio fischeri (strain MJ11) (Vibrio fischeri): hutH (B5ETN1; by sequence model)
- Alkaliphilus metalliredigens (strain QYMF): hutH (A6TSX0; by sequence model)
- Alkaliphilus oremlandii (strain OhILAs) (Clostridium oremlandii (strain OhILAs)): hutH (A8MF64; by sequence model)
- Allostigmatella aurantiaca (Stigmatella aurantiaca): hutH (Q93TX3; by sequence model)
- Anaeromyxobacter dehalogenans (strain 2CP-C): hutH (Q2IIV4; by sequence model)
- Anaeromyxobacter dehalogenans (strain ATCC BAA-258 / DSM 21875 / 2CP-1): hutH (B8J950; by sequence model)
- Anaeromyxobacter sp. (strain K): hutH (B4UC43; by sequence model)
- Aromatoleum aromaticum (strain DSM 19018 / LMG 30748 / EbN1) (Azoarcus sp. (strain EbN1)): hutH (Q5NZX8; by sequence model)
- Bacillus anthracis: hutH (Q81Y45; by sequence model)
- Bacillus anthracis (strain A0248): hutH (C3P4M2; by sequence model)
- Bacillus anthracis (strain CDC 684 / NRRL 3495): hutH (C3L982; by sequence model)
- Bacillus cereus (strain 03BB102): hutH (C1EN93; by sequence model)
- Bacillus cereus (strain AH187): hutH (B7HKJ1; by sequence model)
- Bacillus cereus (strain AH820): hutH (B7JI80; by sequence model)
- Bacillus cereus (strain ATCC 10987 / NRS 248): hutH (Q733H8; by sequence model)
- Bacillus cereus (strain ATCC 14579 / DSM 31 / CCUG 7414 / JCM 2152 / NBRC 15305 / NCIMB 9373 / NCTC 2599 / NRRL B-3711): hutH (Q81AC6; by sequence model)
- Bacillus cereus (strain B4264): hutH (B7HCD0; by sequence model)
- Bacillus cereus (strain G9842): hutH (B7ISJ2; by sequence model)
- Bacillus cereus (strain Q1): hutH (B9IUH0; by sequence model)
- Bacillus cereus (strain ZK / E33L): hutH (Q637H8; by sequence model)
- Bacillus cytotoxicus (strain DSM 22905 / CIP 110041 / 391-98 / NVH 391-98): hutH (A7GR00; by sequence model)
- Bacillus mycoides (strain KBAB4) (Bacillus weihenstephanensis): hutH (A9VPT8; by sequence model)
- Bacillus subtilis (strain 168): hutH (P10944)
- Bacillus thuringiensis (strain Al Hakam): hutH (A0RH39; by sequence model)
- Bacillus thuringiensis subsp. konkukian (strain 97-27): hutH (Q6HFE9; by sequence model)
- Bacillus velezensis (strain DSM 23117 / BGSC 10A6 / LMG 26770 / FZB42) (Bacillus amyloliquefaciens subsp. plantarum): hutH (A7ZAE4; by sequence model)
- Bartonella henselae (strain ATCC 49882 / DSM 28221 / CCUG 30454 / Houston 1) (Rochalimaea henselae): hutH (Q6G3U8; by sequence model)
- Bartonella quintana (strain Toulouse) (Rochalimaea quintana): hutH (Q6FZP9; by sequence model)
- Bartonella tribocorum (strain DSM 28219 / CCUG 45778 / CIP 105476 / IBS 506): hutH (A9IVW5; by sequence model)
- Bos taurus (Bovine): HAL (A7YWP4; by sequence model)
- Bradyrhizobium diazoefficiens (strain JCM 10833 / BCRC 13528 / IAM 13628 / NBRC 14792 / USDA 110): hutH (Q89GV3; by sequence model)
- Bradyrhizobium sp. (strain BTAi1 / ATCC BAA-1182): hutH (A5EQB7; by sequence model)
- Bradyrhizobium sp. (strain ORS 278): hutH (A4YNK7; by sequence model)
- Brucella abortus (strain 2308): hutH (Q2YIL6; by sequence model)
- Brucella abortus (strain S19): hutH (B2SD96; by sequence model)
- Brucella abortus biovar 1 (strain 9-941): hutH (Q579E8; by sequence model)
- Brucella anthropi (strain ATCC 49188 / DSM 6882 / CCUG 24695 / JCM 21032 / LMG 3331 / NBRC 15819 / NCTC 12168 / Alc 37) (Ochrobactrum anthropi): hutH (A6WYU8; by sequence model)
- Brucella canis (strain ATCC 23365 / NCTC 10854 / RM-666): hutH (A9MCL0; by sequence model)
- Brucella melitensis biotype 1 (strain ATCC 23456 / CCUG 17765 / NCTC 10094 / 16M): hutIH (Q8YD09)
- Brucella ovis (strain ATCC 25840 / 63/290 / NCTC 10512): hutH (A5VVJ6; by sequence model)
- Brucella suis (strain ATCC 23445 / NCTC 10510): hutH (A9WVU3; by sequence model)
- Brucella suis biovar 1 (strain 1330): hutH (Q8FVB4; by sequence model)
- Burkholderia ambifaria (strain ATCC BAA-244 / DSM 16087 / CCUG 44356 / LMG 19182 / AMMD) (Burkholderia cepacia (strain AMMD)): hutH (Q0BDK6; by sequence model)
- Burkholderia ambifaria (strain MC40-6): hutH (B1YT80; by sequence model)
- Burkholderia cenocepacia (strain ATCC BAA-245 / DSM 16553 / LMG 16656 / NCTC 13227 / J2315 / CF5610) (Burkholderia cepacia (strain J2315)): hutH (B4EDX5; by sequence model)
- Burkholderia cenocepacia (strain HI2424): hutH (A0K8U6; by sequence model)
- Burkholderia lata (strain ATCC 17760 / DSM 23089 / LMG 22485 / NCIMB 9086 / R18194 / 383): hutH (Q39EP0; by sequence model)
- Burkholderia mallei (strain ATCC 23344): hutH (Q62LJ6; by sequence model)
- Burkholderia mallei (strain NCTC 10229): hutH (A2SA96; by sequence model)
- Burkholderia mallei (strain NCTC 10247): hutH (A3MLT7; by sequence model)
- Burkholderia multivorans (strain ATCC 17616 / 249): hutH (A9AGP7; by sequence model)
- Burkholderia orbicola (strain AU 1054): hutH (Q1BHY5; by sequence model)
- Burkholderia orbicola (strain MC0-3): hutH (B1JV50; by sequence model)
- Burkholderia pseudomallei (strain 1106a): hutH (A3NXA3; by sequence model)
- Burkholderia pseudomallei (strain 668): hutH (A3NBH0; by sequence model)
- Burkholderia pseudomallei (strain K96243): hutH (Q63SH6; by sequence model)
- Burkholderia vietnamiensis (strain G4 / LMG 22486) (Burkholderia cepacia (strain R1808)): hutH (A4JG46; by sequence model)
- Caenorhabditis elegans: haly-1 (Q20502; by sequence model)
- Caldanaerobacter subterraneus subsp. tengcongensis (strain DSM 15242 / JCM 11007 / NBRC 100824 / MB4) (Thermoanaerobacter tengcongensis): hutH (Q8RBH4; by sequence model)
- Caulobacter sp. (strain K31): hutH (B0SYU6; by sequence model)
- Caulobacter vibrioides (strain ATCC 19089 / CIP 103742 / CB 15) (Caulobacter crescentus): hutH (P58082; by sequence model)
- Caulobacter vibrioides (strain NA1000 / CB15N) (Caulobacter crescentus): hutH (B8H2S1; by sequence model)
- Cereibacter sphaeroides (strain ATCC 17023 / DSM 158 / JCM 6121 / CCUG 31486 / LMG 2827 / NBRC 12203 / NCIMB 8253 / ATH 2.4.1.) (Rhodobacter sphaeroides): hutH (Q3J289; by sequence model)
- Cereibacter sphaeroides (strain ATCC 17029 / ATH 2.4.9) (Rhodobacter sphaeroides): hutH (A3PK23; by sequence model)
- Cereibacter sphaeroides (strain KD131 / KCTC 12085) (Rhodobacter sphaeroides): hutH (B9KSW6; by sequence model)
- Chelativorans sp. (strain BNC1): hutH (Q11E18; by sequence model)
- Chloroflexus aurantiacus (strain ATCC 29364 / DSM 637 / Y-400-fl): hutH (B9LLY0; by sequence model)
- Chloroflexus aurantiacus (strain ATCC 29366 / DSM 635 / J-10-fl): hutH (A9WHT8; by sequence model)
- Chromobacterium violaceum (strain ATCC 12472 / DSM 30191 / JCM 1249 / CCUG 213 / NBRC 12614 / NCIMB 9131 / NCTC 9757 / MK): hutH (Q7P188; by sequence model)
- Citrobacter koseri (strain ATCC BAA-895 / CDC 4225-83 / SGSC4696): hutH (A8AJ15; by sequence model)
- Clostridium tetani (strain Massachusetts / E88): hutH (Q891Q1; by sequence model)
- Deinococcus deserti (strain DSM 17065 / CIP 109153 / LMG 22923 / VCD115): hutH (C1CWB4; by sequence model)
- Deinococcus radiodurans (strain ATCC 13939 / DSM 20539 / JCM 16871 / CCUG 27074 / LMG 4051 / NBRC 15346 / NCIMB 9279 / VKM B-1422 / R1): hutH (Q9RZ06)
- Desulfotalea psychrophila (strain LSv54 / DSM 12343): hutH (Q6AKP3; by sequence model)
- Dictyostelium discoideum (Social amoeba): hal (Q54JI7; by sequence model); DDB_G0273787 (Q556V9; by sequence model)
- Enterobacter sp. (strain 638): hutH (A4W8B5; by sequence model)
- Fusobacterium nucleatum subsp. nucleatum (strain ATCC 25586 / DSM 15643 / BCRC 10681 / CIP 101130 / JCM 8532 / KCTC 2640 / LMG 13131 / VPI 4355): hutH2 (Q8RDU4); hutH1 (Q8RFC2)
- Geobacillus kaustophilus (strain HTA426): hutH (Q5L310; by sequence model)
- Geobacillus sp. (strain WCH70): hutH (C5D4K1; by sequence model)
- Geobacillus thermodenitrificans (strain NG80-2): hutH (A4IK90; by sequence model)
- Gillisella ampelina (strain ATCC BAA-846 / DSM 112012 / S4) (Agrobacterium vitis): hutH (B9K288; by sequence model)
- Gloeobacter violaceus (strain ATCC 29082 / PCC 7421): hutH (Q7NCB3; by sequence model)
- Gluconacetobacter diazotrophicus (strain ATCC 49037 / DSM 5601 / CCUG 37298 / CIP 103539 / LMG 7603 / PAl5): hutH (A9H863; by sequence model)
- Gluconobacter oxydans (strain 621H) (Gluconobacter suboxydans): hutH (Q5FRR8; by sequence model)
- Halalkalibacterium halodurans (strain ATCC BAA-125 / DSM 18197 / FERM 7344 / JCM 9153 / C-125) (Bacillus halodurans): hutH (Q9KBE6; by sequence model)
- Halobacterium salinarum (strain ATCC 29341 / DSM 671 / R1): hutH (B0R544; by sequence model)
- Halobacterium salinarum (strain ATCC 700922 / JCM 11081 / NRC-1) (Halobacterium halobium): hutH (Q9HQD5; by sequence model)
- Homo sapiens (Human): HAL (P42357; by similarity)
- Hyphomonas neptunium (strain ATCC 15444): hutH (Q0BZK2; by sequence model)
- Idiomarina loihiensis (strain ATCC BAA-735 / DSM 15497 / L2-TR): hutH (Q5QV30; by sequence model)
- Klebsiella pneumoniae subsp. pneumoniae (strain ATCC 700721 / MGH 78578): hutH (A6T6L1; by sequence model)
- Klebsiella variicola (strain 342) (Klebsiella pneumoniae): hutH (B5XZ79; by sequence model)
- Koribacter versatilis (strain Ellin345): hutH (Q1IRT8; by sequence model)
- Legionella pneumophila (strain Corby): hutH (A5IBM2; by sequence model)
- Legionella pneumophila (strain Lens): hutH (Q5WWW8; by sequence model)
- Legionella pneumophila (strain Paris): hutH (Q5X5I5; by sequence model)
- Legionella pneumophila subsp. pneumophila (strain Philadelphia 1 / ATCC 33152 / DSM 7513): hutH (Q5ZVR0; by sequence model)
- Macrococcoides caseolyticum (strain JCSC5402) (Macrococcus caseolyticus): hutH (B9E7E0; by sequence model)
- Maricaulis maris (strain MCS10) (Caulobacter maris): hutH (Q0AP92; by sequence model)
- Mesorhizobium japonicum (strain LMG 29417 / CECT 9101 / MAFF 303099) (Mesorhizobium loti (strain MAFF 303099)): hutH (Q983I0; by sequence model)
- Methylobacterium nodulans (strain LMG 21967 / CNCM I-2342 / ORS 2060): hutH (B8II08; by sequence model)
- Methylobacterium sp. (strain 4-46): hutH (B0UQ15; by sequence model)
- Myxococcus xanthus (strain DK1622): hutH (Q1D6R1; by sequence model)
- Natranaerobius thermophilus (strain ATCC BAA-1301 / DSM 18059 / JW/NM-WN-LF): hutH (B2A3D9; by sequence model)
- Paraburkholderia phytofirmans (strain DSM 17436 / LMG 22146 / PsJN) (Burkholderia phytofirmans): hutH (B2T2Y2; by sequence model)
- Paracidovorax citrulli (strain AAC00-1) (Acidovorax citrulli): hutH (A1TRE4; by sequence model)
- Paracoccus denitrificans (strain Pd 1222): hutH (A1AZX9; by sequence model)
- Phenylobacterium zucineum (strain HLK1): hutH (B4RED8; by sequence model)
- Photobacterium profundum (strain SS9): hutH (Q6LQ56; by sequence model)
- Photorhabdus laumondii subsp. laumondii (strain DSM 15139 / CIP 105565 / TT01) (Photorhabdus luminescens subsp. laumondii): hutH (Q7N296; by sequence model)
- Pseudoalteromonas atlantica (strain T6c / ATCC BAA-1087): hutH (Q15X40; by sequence model)
- Pseudomonas aeruginosa (strain ATCC 15692 / DSM 22644 / CIP 104116 / JCM 14847 / LMG 12228 / 1C / PRS 101 / PAO1): hutH (Q9HU85; by sequence model)
- Pseudomonas aeruginosa (strain LESB58): hutH (B7V3J1; by sequence model)
- Pseudomonas aeruginosa (strain UCBPP-PA14): hutH (Q02ER8; by sequence model)
- Pseudomonas fluorescens (strain Pf0-1): hutH (Q3KJE6; by sequence model)
- Pseudomonas fluorescens (strain SBW25): hutH (Q8VMR3; by sequence model)
- Pseudomonas putida (strain ATCC 47054 / DSM 6125 / CFBP 8728 / NCIMB 11950 / KT2440): hutH (Q88CZ7; by sequence model)
- Pseudomonas syringae pv. tomato (strain ATCC BAA-871 / DC3000): hutH (Q87UM1; by sequence model)
- Psychrobacter cryohalolentis (strain ATCC BAA-1226 / DSM 17306 / VKM B-2378 / K5): hutH (Q1Q9E4; by sequence model)
- Psychrobacter sp. (strain PRwf-1): hutH (A5WDR1; by sequence model)
- Psychromonas ingrahamii (strain DSM 17664 / CCUG 51855 / 37): hutH (A1STQ3; by sequence model)
- Ralstonia nicotianae (strain ATCC BAA-1114 / GMI1000) (Ralstonia solanacearum): hutH (Q8XW29)
- Rhizobium meliloti (strain 1021) (Ensifer meliloti) (Sinorhizobium meliloti): hutH (O31197)
- Rhizobium rhizogenes (Agrobacterium rhizogenes): hutH (Q9KWE4; by sequence model)
- Rhizobium rhizogenes (strain K84 / ATCC BAA-868) (Agrobacterium radiobacter): hutH (B9JDC0; by sequence model)
- Rhodospirillum centenum (strain ATCC 51521 / SW): hutH (B6IWC6; by sequence model)
- Rhodospirillum rubrum (strain ATCC 11170 / ATH 1.1.1 / DSM 467 / LMG 4362 / NCIMB 8255 / S1): hutH (Q2RUU3; by sequence model)
- Roseobacter denitrificans (strain ATCC 33942 / OCh 114) (Erythrobacter sp. (strain OCh 114)) (Roseobacter denitrificans): hutH (Q162E2; by sequence model)
- Ruegeria pomeroyi (strain ATCC 700808 / DSM 15171 / DSS-3) (Silicibacter pomeroyi): hutH (Q5LRD8; by sequence model)
- Salmonella agona (strain SL483): hutH (B5F069; by sequence model)
- Salmonella arizonae (strain ATCC BAA-731 / CDC346-86 / RSK2980): hutH (A9MJE9; by sequence model)
- Salmonella choleraesuis (strain SC-B67): hutH (Q57RG6; by sequence model)
- Salmonella dublin (strain CT_02021853): hutH (B5FP58; by sequence model)
- Salmonella enteritidis PT4 (strain P125109): hutH (B5QX62; by sequence model)
- Salmonella gallinarum (strain 287/91 / NCTC 13346): hutH (B5R758; by sequence model)
- Salmonella heidelberg (strain SL476): hutH (B4TC45; by sequence model)
- Salmonella newport (strain SL254): hutH (B4SZJ4; by sequence model)
- Salmonella paratyphi A (strain AKU_12601): hutH (B5BC34; by sequence model)
- Salmonella paratyphi A (strain ATCC 9150 / SARB42): hutH (Q5PG61; by sequence model)
- Salmonella paratyphi B (strain ATCC BAA-1250 / SPB7): hutH (A9MTJ1; by sequence model)
- Salmonella paratyphi C (strain RKS4594): hutH (C0PWX9; by sequence model)
- Salmonella schwarzengrund (strain CVM19633): hutH (B4TQT6; by sequence model)
- Salmonella typhi: hutH (Q8Z896; by sequence model)
- Salmonella typhimurium (strain LT2 / SGSC1412 / ATCC 700720): hutH (Q8ZQQ9; by sequence model)
- Shewanella oneidensis (strain ATCC 700550 / JCM 31522 / CIP 106686 / LMG 19005 / NCIMB 14063 / MR-1): hutH (Q8EKJ4; by sequence model)
- Shewanella pealeana (strain ATCC 700345 / ANG-SQ1): hutH (A8HA91; by sequence model)
- Shewanella piezotolerans (strain WP3 / JCM 13877): hutH (B8CGY5; by sequence model)
- Shewanella sediminis (strain HAW-EB3): hutH (A8G1S5; by sequence model)
- Shewanella woodyi (strain ATCC 51908 / MS32): hutH (B1KP55; by sequence model)
- Shouchella clausii (strain KSM-K16) (Alkalihalobacillus clausii): hutH (Q5WAZ6; by sequence model)
- Sorangium cellulosum (strain So ce56) (Polyangium cellulosum (strain So ce56)): hutH (A9GFW6; by sequence model)
- Sphingopyxis alaskensis (strain DSM 13593 / LMG 18877 / RB2256) (Sphingomonas alaskensis): hutH (Q1GSH0; by sequence model)
- Staphylococcus aureus (strain COL): hutH (Q5HJY8; by sequence model)
- Staphylococcus aureus (strain JH1): hutH (A6TXF8; by sequence model)
- Staphylococcus aureus (strain JH9): hutH (A5INP9; by sequence model)
- Staphylococcus aureus (strain MRSA252): hutH (Q6GKT7; by sequence model)
- Staphylococcus aureus (strain MSSA476): hutH (Q6GD82; by sequence model)
- Staphylococcus aureus (strain MW2): hutH (Q8NYY3; by sequence model)
- Staphylococcus aureus (strain Mu50 / ATCC 700699): hutH (P64415)
- Staphylococcus aureus (strain N315): hutH (P64416)
- Staphylococcus aureus (strain NCTC 8325 / PS 47): hutH (Q2G2P7; by sequence model)
- Staphylococcus aureus (strain Newman): hutH (A6QD47; by sequence model)
- Staphylococcus aureus (strain USA300 / TCH1516): hutH (A8YYT1; by sequence model)
- Staphylococcus aureus (strain USA300): hutH (Q2FKP8; by sequence model)
- Staphylococcus aureus (strain bovine RF122 / ET3-1): hutH (Q2YUR3; by sequence model)
- Staphylococcus saprophyticus subsp. saprophyticus (strain ATCC 15305 / DSM 20229 / NCIMB 8711 / NCTC 7292 / S-41): hutH (Q4A173; by sequence model)
- Streptococcus gordonii (strain Challis / ATCC 35105 / BCRC 15272 / CH1 / DL1 / V288): hutH (A8AZ70; by sequence model)
- Streptococcus pyogenes serotype M1: hutH (P58083; by sequence model)
- Streptococcus pyogenes serotype M18 (strain MGAS8232): hutH (Q8NZ46; by sequence model)
- Streptococcus pyogenes serotype M3 (strain ATCC BAA-595 / MGAS315): hutH (P0DB74; by sequence model)
- Streptococcus pyogenes serotype M3 (strain SSI-1): hutH (P0DB75; by sequence model)
- Streptococcus pyogenes serotype M49 (strain NZ131): hutH (B5XIY2; by sequence model)
- Streptococcus pyogenes serotype M5 (strain Manfredo): hutH (A2RGS5; by sequence model)
- Streptococcus pyogenes serotype M6 (strain ATCC BAA-946 / MGAS10394): hutH (Q5X9K4; by sequence model)
- Streptococcus sanguinis (strain SK36): hutH (A3CL24; by sequence model)
- Streptomyces avermitilis (strain ATCC 31267 / DSM 46492 / JCM 5070 / NBRC 14893 / NCIMB 12804 / NRRL 8165 / MA-4680): hutH (Q82I33; by sequence model)
- Streptomyces coelicolor (strain ATCC BAA-471 / A3(2) / M145): hutH (Q9EWW1; by sequence model)
- Streptomyces griseus: hutH (P24221)
- Symbiobacterium thermophilum (strain DSM 24528 / JCM 14929 / IAM 14863 / T): hutH (Q67JH4; by sequence model)
- Thermoplasma acidophilum (strain ATCC 25905 / DSM 1728 / JCM 9062 / NBRC 15155 / AMRC-C165): hutH (Q9HLI6; by sequence model)
- Thermoplasma volcanium (strain ATCC 51530 / DSM 4299 / JCM 9571 / NBRC 15438 / GSS1): hutH (Q978N8; by sequence model)
- Treponema denticola (strain ATCC 35405 / DSM 14222 / CIP 103919 / JCM 8153 / KCTC 15104): hutH (Q73Q56; by sequence model)
- Vibrio cholerae serotype O1 (strain ATCC 39315 / El Tor Inaba N16961): hutH (Q9KSQ4; by sequence model)
- Vibrio parahaemolyticus serotype O3:K6 (strain RIMD 2210633): hutH (Q87Q77; by sequence model)
- Vibrio vulnificus (strain CMCP6): hutH (Q8DA21; by sequence model)
- Vibrio vulnificus (strain YJ016): hutH (Q7MK58; by sequence model)
- Xanthomonas campestris pv. campestris (strain 8004): hutH (Q4UTB9; by sequence model)
- Xanthomonas campestris pv. campestris (strain ATCC 33913 / DSM 3586 / NCPPB 528 / LMG 568 / P 25): hutH (Q8PAA7; by sequence model)
- Xanthomonas campestris pv. campestris (strain B100): hutH (B0RUX3; by sequence model)
- Xanthomonas citri pv. citri (strain 306): hutH (Q8PLZ8; by sequence model)
- Yersinia enterocolitica serotype O:8 / biotype 1B (strain NCTC 13174 / 8081): hutH (A1JSW6; by sequence model)
- Yersinia pestis: hutH (Q8ZA10; by sequence model)
- Yersinia pseudotuberculosis serotype I (strain IP32953): hutH (Q664B8; by sequence model)

Literature: PMID:15906398, PMID:11732994, PMID:39337646

Enzyme classification: EC 4.3.1.3, histidine ammonia-lyase
Gene Ontology function: GO:0004397 histidine ammonia-lyase activity
Cross-references: MetaCyc HISTIDINE-AMMONIA-LYASE-RXN; Reactome R-HSA-70899.6; KEGG R01168
Rhea entry RHEA:21232.
